MNXR172291: reaction in the MetaNetX namespace

Reaction: Complement component C1 Inhibitor (MNXM1099740) + MASP-1 (MNXM1099743) = Enzyme-inhibitor complex (MNXM1099741)
Not balanced or not checked.
Compounds:
- Complement component C1 Inhibitor (MNXM1099740; sabiorkM:30232)
- MASP-1 (MNXM1099743; sabiorkM:30235)
- Enzyme-inhibitor complex (MNXM1099741; sabiorkM:30233)

The same reaction in each source database:
- SABIO-RK 14427: Complement component C1 Inhibitor + MASP-1 = Enzyme-inhibitor complex
